HMGB1, a Nuclear Damage-Associated Molecular Pattern Molecule, in the Pathogenesis of Lung Diseases
The Role of HMGB1, a Nuclear Damage-Associated Molecular Pattern Molecule, in the Pathogenesis of Lung Diseases. Mao Wang, et al. Antioxid Redox Signal. 2019 Nov 1;31(13):954-993. PMC6765066, F7

The role of HMGB1 in the pathogenesis of PF. PF, an interstitial lung disease, is characterized by fibroblast proliferation, EMT, lung inflammation and the formation of fibroids, producing lung scarring. Patients and animals with PF have been shown to have increased levels of airway HMGB1. HMGB1 may be involved in the pathogenesis of PF as it can produce fibroblast differentiation and proliferation, alveolar wall thickening or muscularization thickening, and collagen accumulation. HMGB1 binds to RAGE, TLR2, and TLR4, activating both NF-κB and MAPK/p38/ERK 1/2 pathways. NF-κB activation and the p38 pathway can increase the levels of proinflammatory mediators and TGF-β1. As a mediator of vascular remodeling, TGF-β1 can induce phosphorylation of SMAD2 and SMAD3, which phosphorylate the transcription factor STAT-3. STAT-3, when activated, induces cell proliferation and myofibroblast differentiation. STAT-3 activation promotes EMT, where epithelial cells develop mesenchymal characteristics such as loss of cell/cell adhesion. The increased number of fibroblasts and myofibroblasts can stimulate the formation of fibrotic tissue. TGF-β1 can elicit the release of α-sma, upregulate HMGB1 expression, and induce secretion of the profibrotic factors FGF2 and PDGF. α-sma directly stimulates the EMT process, causing an increased accumulation of ECM proteins, which augments airway remodeling. ECM-mediated remodeling involves the dysregulation of ECM composition, cleavage of ECM components, increased collagen deposition, and stiffening of tissue. In addition to inducing remodeling, the binding of HMGB1 to RAGE and TLR4 stimulates the expression and secretion of TNF-α, MCP-1, IL-8, and IL-1β. These proinflammatory mediators recruit and induce the accumulation of macrophages, neutrophils, and lymphocytes into the airways, increasing the levels of proteases, ROS, and HMGB1, establishing a deleterious feedback loop. The release of these molecules contributes to epithelial and endothelial injury and death, dissolution of cell/cell junctions, and loss of barrier integrity, thereby increasing alveolar permeability. Thus, HMGB1-mediated airway remodeling and inflammation contribute to lung fibrosis, scarring, and decreased lung function. EMT, epithelial to mesenchymal transition; ERK, extracellular signal-regulated kinase; FGF2, fibroblast growth factor 2; PF, pulmonary fibrosis; STAT-3, signal transducer and activator of transcription 3.

Text mining of the figure suggests these Homo sapiens genes: HMGB1, TLR2, TLR4, CXCL8, SMAD3, SMAD2, STAT3, MAL, FGF2
